Shc-Ship-Grb2 complex, IL-3 stimulated
Mus musculus, CORUM

The authors conclude that although both Y239 and Y317 of Shc can associate with Grb2, the latter is the principal site for Grb2 binding in IL-3-stimulated IC2 cells. The data reported here indicate that Shc phosphorylation in IL-3-stimulated mast cells depends on binding of the PTB domain to the IL-3 receptor and that Shc pTyr sites subsequently bind SH2 proteins involved in different signaling pathways.

Functions: signaling
Purification: anti tag coimmunoprecipitation
Reference: PMID 10891441

Subunits (3):
- Inpp5d (inositol polyphosphate-5-phosphatase D): Phosphatidylinositol 3,4,5-trisphosphate 5-phosphatase 1
- Grb2 (growth factor receptor bound protein 2): Growth factor receptor-bound protein 2
- Shc1 (src homology 2 domain-containing transforming protein C1): SHC-transforming protein 1
